Gene cluster studied by experiment.
Organism: Roseburia intestinalis L1-82
Genome: NZ_LR027880.1, 4318380-4338276
Loci: RIL182_RS20205-RIL182_RS20255 (RIL182_03999-RIL182_04009)
Evidence: recombinant protein expression
PMID: 33439065

Genes in order:

RIL182_RS20205, 1-957 (-): signal transduction protein, PfkB
RIL182_RS20210, 1523-3775 (-): CAZyme, GH36
RIL182_RS20215, 3800-5482 (-): CAZyme, GH13_31
RIL182_RS20220, 5564-6541 (-): transcription factor, LacI,DBD-SUPERFAMILY + 0036955
RIL182_RS20225, 6529-8220 (-): CAZyme, GH32
RIL182_RS20230 (gtfA), 8396-9835 (-): CAZyme, GH13_18
RIL182_RS20235, 9918-10781 (-): transporter, TC 3.A.1.1.45
RIL182_RS20240, 10781-11659 (-): transporter, TC 3.A.1.1.45
RIL182_RS20245, 11793-13187 (-): ABC transporter substrate-binding protein
RIL182_RS20250, 13621-17739 (-): CAZyme, CBM86 + CBM22 + GH10 + CBM9
RIL182_RS20255, 18044-19897 (-): CAZyme, CBM61 + GH53

Name of this entry: starch degradation locus of Roseburia intestinalis L1-82 (PUL0642).